One subsystem of OptFlux repository model iBif452, a genome-scale metabolic model of an organism that the file does not name: 6 reactions and 1 gene.

1. aerobactin transport via ton system (extracellular)
   H+ [extraorganism] + Aerobactin_C22H36N4O13 [boundary] → H+ [cytosol] + Aerobactin_C22H36N4O13 [extraorganism]
   Genes: BIFADO_01254

2. aerobactin transport via ABC system (periplasm)
   ATP_C10H16N5O13P3 [cytosol] + H2O_H2O [cytosol] + Aerobactin_C22H36N4O13 [extraorganism] → ADP_C10H15N5O10P2 [cytosol] + H+ [cytosol] + Phosphate_H3O4P [cytosol] + Aerobactin_C22H36N4O13 [cytosol]
   Genes: BIFADO_01254

3. aerobactin reductase
   Flavin adenine dinucleotide reduced_C27H35N9O15P2 + 2 Aerobactin_C22H36N4O13 → 2 H+ + Flavin adenine dinucleotide oxidized_C27H33N9O15P2 + 2 Fe2+_Fe + 2 aerobactin minus Fe3_C22H33N4O13  (cytosol)
   Genes: BIFADO_01254

4. aerobactin secretion (to periplasm)
   H+ [extraorganism] + aerobactin minus Fe3_C22H33N4O13 [cytosol] → H+ [cytosol] + aerobactin minus Fe3_C22H33N4O13 [extraorganism]
   Genes: BIFADO_01254

5. aerobactin reductase
   2 Aerobactin_C22H36N4O13 + Reduced FMN_C17H21N4O9P → 2 H+ + FMN_C17H21N4O9P + 2 Fe2+_Fe + 2 aerobactin minus Fe3_C22H33N4O13  (cytosol)
   Genes: BIFADO_01254

6. aerobactin reductase
   2 Aerobactin_C22H36N4O13 + Reduced riboflavin_C17H22N4O6 → 2 H+ + Riboflavin_C17H20N4O6 + 2 Fe2+_Fe + 2 aerobactin minus Fe3_C22H33N4O13  (cytosol)
   Genes: BIFADO_01254

Subsystem: aerobactin